lims1 (ZFIN:ZDB-GENE-050522-236)
GO-CAM causal activity model. Organism: Danio rerio.

Annotated activities:
- lims1 acts causally upstream of or within regulation of phosphatidylinositol 3-kinase/protein kinase B signal transduction [mutant phenotype: PMID 21670146]
- lims1 acts causally upstream of or within heart contraction [mutant phenotype: PMID 21670146]
Other statements:
- lims1 (located in Z disc) [direct assay: PMID 21670146]
- lims1 (located in intercalated disc) [direct assay: PMID 21670146]